Text mining of the figure suggests these Homo sapiens genes: CAT, GPX1, SOD1, SOD2, PRDX2, PRDX6, CASP9, CASP3, BAX
Text mining of the figure suggests these Mus musculus genes: 106821731, Cat, Gpx1, Sod1, Sod2, Prdx2, Prdx6, Casp9, Casp3, Bax

Caption: Potential mechanism of metformin‐mediated improvement of mouse oocyte apoptosis defects induced by arecoline. The arecoline leads to mitochondrial dysfunction by reducing the mitochondrial membrane potential of oocytes. On the one hand, it will cause a decrease in the production of ATP to reduce the energy supply, leading to the collapse of the oocyte cytoskeleton, which in turn causes aneuploidy, resulting in a deterioration in oocyte quality. On the other hand, a decrease in mitochondrial membrane potential causes the release of cytochrome c, which activates the caspase signalling pathway and ultimately leads to oocyte apoptosis. However, metformin could partially reduce these damages, suggesting that metformin has a protective effect against the apoptosis of oocytes induced by arecoline
Paper: Metformin protects against mouse oocyte apoptosis defects induced by arecoline. Wei‐Dong Li, et al. Cell Prolif. 2020 Jul;53(7):e12809. PMC7377942, F7
Pathway figure: Mechanism of metformin‐mediated improvement of mouse oocyte apoptosis defects induced by arecoline
